Reaction: H2O + Penicillin G <-> Substituted beta-amino acid (SABIO-RK) (part 1 of 2)

Aeromonas hydrophila: beta-lactamase (EC 3.5.2.6), cphA (P26918). Source: Kinetic analysis of extension of substrate specificity with Xanthomonas maltophilia, Aeromonas hydrophila, and Bacillus cereus metallo-beta-lactamases (PMID 7695305).
  H2O + Penicillin G => Substituted beta-amino acid; rate law Michaelis-Menten; recombinant; pH 6.5, 30 °C; kcat 5 s^-1, kcat/Km(Penicillin G) 7350 M^-1 s^-1, Km(Penicillin G) 0.00068 ± 3e-05 M
Aeromonas hydrophila: beta-lactamase (EC 3.5.2.6), Q6X1Y9. Source: An overview of the kinetic parameters of class B beta-lactamases (PMID 8471035).
  Penicillin G + H2O => Substituted beta-amino acid; rate law Michaelis-Menten; recombinant; pH 7, 30 °C; Km(Penicillin G) 0.0007 ± 5e-05 M, kcat 5.21 s^-1, kcat/Km(Penicillin G) 7400 M^-1 s^-1
Aeromonas sobria: beta-lactamase (EC 3.5.2.6). Source: Biochemical characterization of the carbapenem-hydrolyzing beta-lactamase AsbM1 from Aeromonas sobria AER 14M: a member of a novel subgroup of metallo-beta-lactamases (PMID 8998985).
  Penicillin G + H2O => Substituted beta-amino acid; pH 7.2, 25 °C; kcat 1.2 s^-1, Km(Penicillin G) 0.00016 M, kcat/Km(Penicillin G) 7500 M^-1 s^-1
Bacillus cereus: beta-lactamase (EC 3.5.2.6).
  Penicillin G + H2O => Substituted beta-amino acid; rate law Michaelis-Menten; recombinant; pH 7, 20 °C; kcat/Km(Penicillin G) 3.81e+07 ± 2.25e+06 M^-1 s^-1, kcat 4515 ± 61 s^-1, Km(Penicillin G) 0.0001184 ± 5.4e-06 M
Bacillus cereus: beta-lactamase (EC 3.5.2.6), blaY (P00809). Source: Site-directed mutagenesis of beta-lactamase I. Single and double mutants of Glu-166 and Lys-73 (PMID 1980064).
  H2O + Penicillin G => Substituted beta-amino acid
  H2O + Penicillin G => Substituted beta-amino acid; rate law Michaelis-Menten; recombinant; concentration(Penicillin G) 5.7e-05 ± 2.1e-05 M, kcat/Km(Penicillin G) 3.4e+07 ± 4e+06 M^-1 s^-1, kcat 2200 ± 60 s^-1, Km(Penicillin G) 6.5e-05 ± 5e-06 M
Bacillus cereus: beta-lactamase (EC 3.5.2.6), blm (P04190). Source: Mutational analysis of the two zinc-binding sites of the Bacillus cereus 569/H/9 metallo-beta-lactamase (PMID 11964169).
  H2O + Penicillin G => Substituted beta-amino acid; cofactor Zn2+; rate law Michaelis-Menten; recombinant; pH 7.5, 30 °C; Km(Penicillin G) 0.00017 M, kcat/Km(Penicillin G) 1.36e+06 M^-1 s^-1, kcat 230 s^-1, concentration(Zn2+) 4e-07 M
  H2O + Penicillin G => Substituted beta-amino acid; cofactor Zn2+
  Penicillin G + H2O => Substituted beta-amino acid; cofactor Zn2+
Bacillus cereus: beta-lactamase (EC 3.5.2.6), blm (P04190). Source: Analysis of the importance of the metallo-beta-lactamase active site loop in substrate binding and catalysis (PMID 12725860).
  H2O + Penicillin G => Substituted beta-amino acid; rate law Michaelis-Menten; recombinant; pH 7.5, 30 °C; kcat/Km(Penicillin G) 1.2e+06 M^-1 s^-1, Km(Penicillin G) 0.00015 ± 2.2e-05 M, kcat 190 ± 50 s^-1
  Penicillin G + H2O => Substituted beta-amino acid
  H2O + Penicillin G => Substituted beta-amino acid
Bacillus cereus: beta-lactamase (EC 3.5.2.6), blm (P04190). Source: Asp-120 locates Zn2 for optimal metallo-beta-lactamase activity (PMID 17426028).
  H2O + Penicillin G => Substituted beta-amino acid; rate law Michaelis-Menten; recombinant; pH 7.5, 30 °C; Km(Penicillin G) 0.000509 M, kcat/Km(Penicillin G) 5.1e+05 M^-1 s^-1, kcat 262 s^-1
  Penicillin G + H2O => Substituted beta-amino acid
  H2O + Penicillin G => Substituted beta-amino acid
Bacillus cereus: beta-lactamase (EC 3.5.2.6), P14488. Source: Kinetic analysis of extension of substrate specificity with Xanthomonas maltophilia, Aeromonas hydrophila, and Bacillus cereus metallo-beta-lactamases (PMID 7695305).
  H2O + Penicillin G => Substituted beta-amino acid; rate law Michaelis-Menten; recombinant; pH 6.5, 30 °C; kcat/Km(Penicillin G) 4.6e+05 M^-1 s^-1, Km(Penicillin G) 0.00155 ± 0.0001 M, kcat 691 s^-1
Bacillus cereus: beta-lactamase (EC 3.5.2.6), P14488. Source: An overview of the kinetic parameters of class B beta-lactamases (PMID 8471035).
  Penicillin G + H2O => Substituted beta-amino acid; rate law Michaelis-Menten; pH 6, 30 °C; Km(Penicillin G) 0.0015 ± 0.0002 M, kcat/Km(Penicillin G) 4.5e+05 M^-1 s^-1, kcat 678 s^-1
Bacillus licheniformis: beta-lactamase (EC 3.5.2.6), penP (P00808). Source: The role of lysine-234 in beta-lactamase catalysis probed by site-directed mutagenesis (PMID 1974463).
  Penicillin G + H2O => Substituted beta-amino acid; rate law Michaelis-Menten; recombinant; pH 7, 30 °C; Km(Penicillin G) 0.00012 M, kcat/Km(Penicillin G) 2.15e+07 M^-1 s^-1, kcat 2650 s^-1, concentration(KCl) 0.15 M
  H2O + Penicillin G => Substituted beta-amino acid
Bacteroides fragilis: beta-lactamase (EC 3.5.2.6), ccrA (P25910). Source: Kinetic properties and metal content of the metallo-beta-lactamase CcrA harboring selective amino acid substitutions (PMID 10336469).
  H2O + Penicillin G => Substituted beta-amino acid
  Penicillin G + H2O => Substituted beta-amino acid
  values for mutant H99N CcrA3, pH 7.2, 25.0 °C: Km(Penicillin G) 0.00015 M, kcat(Penicillin G) 0.28 s^-1, kcat/Km(Penicillin G) 0.0018 M^-1 s^-1
  values for mutant C181S CcrA3, pH 7.2, 25.0 °C: Km(Penicillin G) 0.00017 M, kcat(Penicillin G) 0.65 s^-1, kcat/Km(Penicillin G) 0.0039 M^-1 s^-1
  values for mutant D103N CcrA3, pH 7.2, 25.0 °C: Km(Penicillin G) 0.00051 M, kcat(Penicillin G) 40 s^-1, kcat/Km(Penicillin G) 0.077 M^-1 s^-1
  values for mutant delta 46-51 CcrA3, pH 7.2, 25.0 °C: Km(Penicillin G) 0.00063 M, kcat(Penicillin G) 1.5 s^-1, kcat/Km(Penicillin G) 0.0024 M^-1 s^-1
  values for mutant C104R CcrA3, pH 7.2, 25.0 °C: Km(Penicillin G) 8.5e-05 M, kcat(Penicillin G) 54 s^-1, kcat/Km(Penicillin G) 0.63 M^-1 s^-1
  values for mutant K184R CcrA3, pH 7.2, 25.0 °C: Km(Penicillin G) 0.00042 M, kcat(Penicillin G) 620 s^-1, kcat/Km(Penicillin G) 1.5 M^-1 s^-1
  values for mutant N193D CcrA3, pH 7.2, 25.0 °C: Km(Penicillin G) 0.00093 M, kcat(Penicillin G) 790 s^-1, kcat/Km(Penicillin G) 0.85 M^-1 s^-1
  values for mutant C104S CcrA1, pH 7.2, 25.0 °C: Km(Penicillin G) 5.5e-05 M, kcat(Penicillin G) 23 s^-1, kcat/Km(Penicillin G) 0.43 M^-1 s^-1
  values for mutant C155V CcrA1, pH 7.2, 25.0 °C: Km(Penicillin G) 5.5e-05 M, kcat(Penicillin G) 23 s^-1, kcat/Km(Penicillin G) 0.43 M^-1 s^-1
Bacteroides fragilis: beta-lactamase (EC 3.5.2.6), ccrA (P25910). Source: Biochemical characterization of the metallo-beta-lactamase CcrA from Bacteroides fragilis TAL3636 (PMID 1510410).
  Penicillin G + H2O => Substituted beta-amino acid; rate law Michaelis-Menten; recombinant; pH 7.2, 25 °C; Km(Penicillin G) 4e-05 M, kcat 193 s^-1
Bacteroides fragilis: beta-lactamase (EC 3.5.2.6), ccrA (P25910). Source: High-yield expression, purification, and characterization of active, soluble Bacteroides fragilis metallo-beta-lactamase, CcrA (PMID 9126607).
  Penicillin G + H2O => Substituted beta-amino acid; rate law Michaelis-Menten; recombinant; pH 7, 25 °C; kcat 110 s^-1, concentration(unknown compound) 1.2e-09 M, Km(Penicillin G) 9.7e-05 M
Burkholderia pseudomallei: beta-lactamase (EC 3.5.2.6), oxa-57 (Q6ZZZ2). Source: Functional characterization of OXA-57, a class D beta-lactamase from Burkholderia pseudomallei (PMID 15793160).
  Penicillin G + H2O => Substituted beta-amino acid; recombinant; kcat/Km(Penicillin G) 1.36e+04 M^-1 s^-1, kcat 0.4 ± 0.1 s^-1, Km(Penicillin G) 2.95e-05 ± 5.1e-06 M
  H2O + Penicillin G => Substituted beta-amino acid
Citrobacter diversus: beta-lactamase (EC 3.5.2.6).
  Penicillin G + H2O => Substituted beta-amino acid; rate law Michaelis-Menten; pH 7.2, 30 °C; concentration(Penicillin G) 0.0002 to 0.001 M, Km(Penicillin G) 6.9e-05 ± 1e-05 M, kcat 570 ± 30 s^-1, kcat/Km(Penicillin G) 8.3e+06 ± 8e+05 M^-1 s^-1
  H2O + Penicillin G => Substituted beta-amino acid; rate law Michaelis-Menten; pH 7.2, 30 °C; kcat/Km(Penicillin G) 3e+06 ± 5e+05 M^-1 s^-1, concentration(Penicillin G) 0.0002 to 0.001 M, Km(Penicillin G) 4.4e-05 ± 3e-06 M, kcat 132 ± 14 s^-1
Enterobacter cloacae: beta-lactamase (EC 3.5.2.6).
  Penicillin G + H2O => Substituted beta-amino acid; rate law Michaelis-Menten; recombinant; pH 7, 30 °C; kcat 10.1 s^-1, Km(Penicillin G) 3.1e-06 M, kcat/Km(Penicillin G) 3.3e+06 M^-1 s^-1
Enterobacter cloacae: beta-lactamase (EC 3.5.2.6), ampC (P05364). Source: Class C beta-lactamases operate at the diffusion limit for turnover of their preferred cephalosporin substrates (PMID 10390233).
  Penicillin G + H2O => Substituted beta-amino acid; rate law Michaelis-Menten; pH 7, 20 °C; kcat 22 ± 5 s^-1, kcat/Km(Penicillin G) 2.1e+06 ± 8e+05 M^-1 s^-1, concentration(Penicillin G) 0.0001 to 0.0007 M, concentration(unknown compound) 1.5e-08 M, Km(Penicillin G) 1e-05 ± 3e-06 M
  Penicillin G + H2O => Substituted beta-amino acid; rate law Michaelis-Menten; pH 7, 20 °C; kcat/Km(Penicillin G) 1.8e+06 ± 7e+05 M^-1 s^-1, kcat 21 ± 4 s^-1, Km(Penicillin G) 1.1e-05 ± 4e-06 M, concentration(Penicillin G) 0.0001 to 0.0007 M, concentration(unknown compound) 1.5e-08 M
  Penicillin G + H2O => Substituted beta-amino acid; rate law Michaelis-Menten; pH 7, 20 °C; kcat 21 ± 2 s^-1, concentration(Penicillin G) 0.0001 to 0.0007 M, kcat/Km(Penicillin G) 1.8e+06 ± 4e+05 M^-1 s^-1, Km(Penicillin G) 1.2e-05 ± 3e-06 M, concentration(unknown compound) 1.5e-08 M
  H2O + Penicillin G => Substituted beta-amino acid; rate law Michaelis-Menten; pH 7, 20 °C; kcat/Km(Penicillin G) 1.6e+06 ± 8e+05 M^-1 s^-1, concentration(unknown compound) 1.5e-08 M, Km(Penicillin G) 1.4e-05 ± 6e-06 M, kcat 22 ± 6 s^-1, concentration(Penicillin G) 0.0001 to 0.0007 M
Enterobacter cloacae: beta-lactamase (EC 3.5.2.6), nmcA (P52663). Source: A kinetic study of NMC-A beta-lactamase, an Ambler class A carbapenemase also hydrolyzing cephamycins (PMID 8807798).
  H2O + Penicillin G => Substituted beta-amino acid; recombinant; pH 7, 37 °C; Km(Penicillin G) 2.8e-05 M, kcat 260 s^-1, kcat/Km(Penicillin G) 9.3 M^-1 s^-1
  Penicillin G + H2O => Substituted beta-amino acid; inhibited by Clavulanic acid; rate law Inhibition; recombinant; pH 7, 37 °C; Ki(Clavulanic acid) 3.2e-06 M, kinact 0.02 s^-1, IC50(Clavulanic acid) 1.61e-06 M, unknown(Clavulanic acid) 0.00625 M^-1 s^-1, kcat 8.56 s^-1, unknown(Clavulanic acid) 2.67e-06 M^-1 s^-1
  Penicillin G + H2O => Substituted beta-amino acid; inhibited by Sulbactam; rate law Inhibition; recombinant; pH 7, 37 °C; unknown(Sulbactam) 1.62e-06 M^-1 s^-1, kcat 13 s^-1, IC50(Sulbactam) 5.88e-06 M, kinact 0.0106 s^-1, unknown(Sulbactam) 0.001325 M^-1 s^-1, Ki(Sulbactam) 8e-06 M
  Penicillin G + H2O => Substituted beta-amino acid; inhibited by Tazobactam; rate law Inhibition; recombinant; pH 7, 37 °C; kinact 0.0074 s^-1, kcat 1.37 s^-1, unknown(Tazobactam) 6.8e-07 M^-1 s^-1, Ki(Tazobactam) 2e-06 M, IC50(Tazobactam) 6.6e-07 M, unknown(Tazobactam) 0.0037 M^-1 s^-1
  H2O + Penicillin G => Substituted beta-amino acid; inhibited by Brobactam; rate law Inhibition; recombinant; pH 7, 37 °C; kcat 0.049 s^-1, Ki(Brobactam) 6e-08 M, unknown(Brobactam) 0.0633 M^-1 s^-1, kinact 0.0038 s^-1, unknown(Brobactam) 8.2e-07 M^-1 s^-1, IC50(Brobactam) 5e-08 M
Escherichia coli: beta-lactamase (EC 3.5.2.6).
  Penicillin G + H2O => Substituted beta-amino acid; recombinant; kcat/Km(Penicillin G) 8e+06 M^-1 s^-1, Km(Penicillin G) 2e-05 ± 2e-06 M, kcat 171 ± 2 s^-1
  H2O + Penicillin G => Substituted beta-amino acid; recombinant; kcat 134 ± 9 s^-1, Km(Penicillin G) 1e-05 ± 1e-06 M, kcat/Km(Penicillin G) 1.3e+07 M^-1 s^-1
  H2O + Penicillin G => Substituted beta-amino acid; recombinant; kcat/Km(Penicillin G) 1e+07 M^-1 s^-1, Km(Penicillin G) 1.5e-05 ± 1e-06 M, kcat 150 ± 10 s^-1
  H2O + Penicillin G => Substituted beta-amino acid; recombinant; Km(Penicillin G) 3.4e-05 ± 4e-06 M, kcat/Km(Penicillin G) 4.4e+07 M^-1 s^-1, kcat 1500 ± 120 s^-1
  Penicillin G + H2O => Substituted beta-amino acid; pH 7, 37 °C; Km(Penicillin G) 1.8e-05 ± 2.7e-06 M, kcat/Km(Penicillin G) 8.3e+07 M^-1 s^-1, kcat 1500 ± 150 s^-1
  Penicillin G + H2O => Substituted beta-amino acid; pH 7, 37 °C; kcat 45 ± 9 s^-1, kcat/Km(Penicillin G) 7.5e+06 M^-1 s^-1, Km(Penicillin G) 6e-06 ± 3e-06 M
  H2O + Penicillin G => Substituted beta-amino acid; recombinant; pH 7, 24 °C; Km(Penicillin G) 5e-05 M, kcat 1700 s^-1
  H2O + Penicillin G => Substituted beta-amino acid; recombinant; pH 4.3, 24 °C; Km(Penicillin G) 8e-05 ± 1e-05 M, concentration(unknown compound) 3e-09 M, kcat/Km(Penicillin G) 2e+07 M^-1 s^-1, kcat 1400 ± 30 s^-1
  Penicillin G + H2O => Substituted beta-amino acid; recombinant; pH 5.4, 24 °C; kcat/Km(Penicillin G) 3e+07 M^-1 s^-1, concentration(unknown compound) 3e-09 M, kcat 1650 ± 40 s^-1, Km(Penicillin G) 6e-05 ± 6e-06 M
  H2O + Penicillin G => Substituted beta-amino acid; recombinant; pH 7, 24 °C; Km(Penicillin G) 4e-05 ± 6e-06 M, kcat 1700 ± 60 s^-1, concentration(unknown compound) 3e-09 M, kcat/Km(Penicillin G) 4e+07 M^-1 s^-1
  Penicillin G + H2O => Substituted beta-amino acid; recombinant; pH 7.8, 24 °C; concentration(unknown compound) 3e-09 M, Km(Penicillin G) 0.0001 ± 1e-05 M, kcat/Km(Penicillin G) 2e+07 M^-1 s^-1, kcat 1900 ± 80 s^-1
  H2O + Penicillin G => Substituted beta-amino acid; recombinant; pH 8.9, 24 °C; kcat/Km(Penicillin G) 1e+06 M^-1 s^-1, concentration(unknown compound) 3e-09 M, Km(Penicillin G) 0.0025 ± 0.0002 M, kcat 2400 ± 170 s^-1
  Penicillin G + H2O => Substituted beta-amino acid; rate law Competitive inhibition; recombinant; pH 7, 24 °C; concentration(Borate) 0.00025 to 0.01 M, Ki(Borate) 0.001 M
  Penicillin G + H2O => Substituted beta-amino acid; recombinant; kcat 136.5 ± 10 s^-1, Km(Penicillin G) 3e-05 ± 4e-06 M, kcat/Km(Penicillin G) 4.6e+06 M^-1 s^-1
  Penicillin G + H2O => Substituted beta-amino acid; recombinant; Km(Penicillin G) 7e-06 ± 5e-07 M, kcat 80 ± 7 s^-1, kcat/Km(Penicillin G) 1.1e+07 M^-1 s^-1
  H2O + Penicillin G => Substituted beta-amino acid; recombinant; kcat 3570 ± 250 s^-1, kcat/Km(Penicillin G) 1.53e+07 M^-1 s^-1, Km(Penicillin G) 0.000233 ± 3e-05 M
  H2O + Penicillin G => Substituted beta-amino acid; rate law Michaelis-Menten; recombinant; pH 7, 22 °C; Km(Penicillin G) 0.00012 ± 3e-05 M, kcat/Km(Penicillin G) 1.3e+07 ± 4e+06 M^-1 s^-1, kcat 1570 ± 300 s^-1
Escherichia coli: beta-lactamase (EC 3.5.2.6). Source: Kinetic properties of four plasmid-mediated AmpC beta-lactamases (PMID 16189104).
  H2O + Penicillin G => Substituted beta-amino acid; rate law Michaelis-Menten; recombinant; pH 7, 30 °C; kcat/Km(Penicillin G) 2.6e+07 ± 3e+06 M^-1 s^-1, Km(Penicillin G) 2.1e-06 ± 2e-07 M, kcat 55 ± 3 s^-1
  H2O + Penicillin G => Substituted beta-amino acid; rate law Michaelis-Menten; recombinant; pH 7, 30 °C; kcat 14 ± 0.5 s^-1, kcat/Km(Penicillin G) 3.5e+07 ± 5e+06 M^-1 s^-1, Km(Penicillin G) 4e-07 ± 4e-08 M
  Penicillin G + H2O => Substituted beta-amino acid; rate law Michaelis-Menten; recombinant; pH 7, 30 °C; kcat 13 ± 0.5 s^-1, kcat/Km(Penicillin G) 1.3e+07 ± 2e+06 M^-1 s^-1, Km(Penicillin G) 1e-06 ± 1e-07 M
  Penicillin G + H2O => Substituted beta-amino acid; rate law Michaelis-Menten; recombinant; pH 7, 30 °C; kcat/Km(Penicillin G) 3.5e+07 ± 5e+06 M^-1 s^-1, Km(Penicillin G) 4e-07 ± 4e-08 M, kcat 14 ± 0.5 s^-1
Escherichia coli: beta-lactamase (EC 3.5.2.6). Source: CMT-type beta-lactamase TEM-125, an emerging problem for extended-spectrum beta-lactamase detection (PMID 16801418).
  H2O + Penicillin G => Substituted beta-amino acid; recombinant; Km(Penicillin G) 3.4e-05 ± 4e-06 M, kcat 1500 ± 120 s^-1, kcat/Km(Penicillin G) 4.4e+07 M^-1 s^-1
  H2O + Penicillin G => Substituted beta-amino acid; inhibited by Tazobactam; IC50(Tazobactam) 2e-06 M, concentration(Enzyme) 1e-08 M, concentration(Penicillin G) 0.0001 M
Escherichia coli: beta-lactamase (EC 3.5.2.6), ampC (P00811). Source: Catalytic mechanism of active-site serine beta-lactamases: role of the conserved hydroxy group of the Lys-Thr(Ser)-Gly triad (PMID 8042993).
  H2O + Penicillin G => Substituted beta-amino acid
  Penicillin G + H2O => Substituted beta-amino acid
  H2O + Penicillin G => Substituted beta-amino acid; rate law Michaelis-Menten; recombinant; kcat/Km(Penicillin G) 1.95e+07 ± 2.4e+06 M^-1 s^-1, Km(Penicillin G) 4.5e-06 ± 5e-07 M, kcat 86 ± 4 s^-1
Escherichia coli: beta-lactamase (EC 3.5.2.6), bla (P62593). Source: Effects on substrate profile by mutational substitutions at positions 164 and 179 of the class A TEM(pUC19) beta-lactamase from Escherichia coli (PMID 10438473).
  H2O + Penicillin G => Substituted beta-amino acid
  Penicillin G + H2O => Substituted beta-amino acid
  values for mutant TEMpUC19 D179G, pH 7.0, 22.0 °C: Km(Penicillin G) 3.8e-05 M, kcat(Penicillin G) 0.72 s^-1, kcat/Km(Penicillin G) 1.9e+04 M^-1 s^-1
  values for mutant TEMpUC19 D179N, pH 7.0, 22.0 °C: Km(Penicillin G) 1.6e-05 M, kcat(Penicillin G) 1.52 s^-1, kcat/Km(Penicillin G) 9.5e+04 M^-1 s^-1
  values for mutant TEMpUC19 R164S, pH 7.0, 22.0 °C: Km(Penicillin G) 2.4e-05 M, kcat(Penicillin G) 21.9 s^-1, kcat/Km(Penicillin G) 9.1e+05 M^-1 s^-1
  values for mutant TEMpUC19 R164N, pH 7.0, 22.0 °C: Km(Penicillin G) 3.7e-05 M, kcat(Penicillin G) 153 s^-1, kcat/Km(Penicillin G) 4.1e+06 M^-1 s^-1
  values for wildtype TEMpUC19, pH 7.0, 22.0 °C: Km(Penicillin G) 0.00012 M, kcat(Penicillin G) 1570 s^-1, kcat/Km(Penicillin G) 1.3e+07 M^-1 s^-1
Escherichia coli: beta-lactamase (EC 3.5.2.6), bla (P62593). Source: Site-saturation mutagenesis of Tyr-105 reveals its importance in substrate stabilization and discrimination in TEM-1 beta-lactamase (PMID 15326193).
  Penicillin G + H2O => Substituted beta-amino acid; rate law Michaelis-Menten; recombinant; pH 7, 22 °C; kcat/Km(Penicillin G) 2.9e+07 M^-1 s^-1, concentration(Penicillin G) 5e-05 to 0.0002 M, kcat 1240 ± 125 s^-1, Km(Penicillin G) 4.3e-05 ± 9e-06 M, concentration(unknown compound) 1e-07 to 4e-07 M
  Penicillin G + H2O => Substituted beta-amino acid
  H2O + Penicillin G => Substituted beta-amino acid
Escherichia coli: beta-lactamase (EC 3.5.2.6), bla (P62593). Source: Substitution of Asp for Asn at position 132 in the active site of TEM beta-lactamase. Activity toward different substrates and effects of neighboring residues (PMID 7822310).
  H2O + Penicillin G => Substituted beta-amino acid; rate law Michaelis-Menten; pH 7, 30 °C; concentration(Penicillin G) 0.00017 M, kcat/Km(Penicillin G) 2.34e+07 M^-1 s^-1, kcat 781.9 s^-1, Km(Penicillin G) 3.3e-05 M
  Penicillin G + H2O => Substituted beta-amino acid
Escherichia coli: beta-lactamase (EC 3.5.2.6), bla (P62593). Source: Cephalosporin substrate specificity determinants of TEM-1 beta-lactamase (PMID 9360991).
  Substituted beta-amino acid => Penicillin G + H2O; rate law Michaelis-Menten; recombinant; pH 7, 30 °C; concentration(Penicillin G) 1e-05 to 0.0001 M, kcat 1284 ± 20 s^-1, kcat/Km(Penicillin G) 1.71e+07 ± 8.1e+06 M^-1 s^-1, Km(Penicillin G) 7.5e-05 ± 8e-06 M
  Substituted beta-amino acid => H2O + Penicillin G
  Substituted beta-amino acid => Penicillin G + H2O
Escherichia coli: beta-lactamase (EC 3.5.2.6), bla (Q47066). Source: Crystal structure of extended-spectrum beta-lactamase Toho-1: insights into the molecular mechanism for catalytic reaction and substrate specificity expansion (PMID 12962487).
  Penicillin G + H2O => Substituted beta-amino acid; recombinant; pH 7, 30 °C; kcat/Km(Penicillin G) 3e+06 M^-1 s^-1, Km(Penicillin G) 2.3e-05 M, kcat 68 s^-1
Escherichia coli: beta-lactamase (EC 3.5.2.6), blaTEM-125 (Q6GWS8). Source: CMT-type beta-lactamase TEM-125, an emerging problem for extended-spectrum beta-lactamase detection (PMID 16801418).
  H2O + Penicillin G => Substituted beta-amino acid; inhibited by Tazobactam; concentration(Penicillin G) 0.0001 M, IC50(Tazobactam) 2.7e-07 M, concentration(Enzyme) 1e-08 M
Escherichia coli: beta-lactamase (EC 3.5.2.6), TEM-1 (Q6SJ61). Source: Catalytic mechanism of active-site serine beta-lactamases: role of the conserved hydroxy group of the Lys-Thr(Ser)-Gly triad (PMID 8042993).
  Penicillin G + H2O => Substituted beta-amino acid; rate law Michaelis-Menten; recombinant; kcat 1420 ± 80 s^-1, kcat/Km(Penicillin G) 5.7e+07 ± 8e+06 M^-1 s^-1, Km(Penicillin G) 2.5e-05 ± 3e-06 M
  H2O + Penicillin G => Substituted beta-amino acid